Protein lipoylation via endogenous pathway in Maricaulis maris (strain MCS10) (Caulobacter maris)

Class: Protein modification

Sub-pathway: protein N(6)-(lipoyl)lysine from octanoyl-[acyl-carrier-protein]
Step 1 of 2: Octanoyltransferase, gene lipB (Mmar10_1745), UniProt Q0ANV0, EC 2.3.1.181
  octanoyl-[ACP] + L-lysyl-[protein] = N(6)-octanoyl-L-lysyl-[protein] + holo-[ACP] + H(+) [RHEA:17665]
  Location: Cytoplasm
  Function: Catalyzes the transfer of endogenously produced octanoic acid from octanoyl-acyl-carrier-protein onto the lipoyl domains of lipoate-dependent enzymes. Lipoyl-ACP can also act as a substrate although octanoyl-ACP is likely to be the physiological substrate.
  Evidence for the pathway: by sequence model
Step 2 of 2: Lipoyl synthase, gene lipA (Mmar10_1436), UniProt Q0APQ9, EC 2.8.1.8
  [[Fe-S] cluster scaffold protein carrying a second [4Fe-4S](2+) cluster] + N(6)-octanoyl-L-lysyl-[protein] + 2 oxidized [2Fe-2S]-[ferredoxin] + 2 S-adenosyl-L-methionine + 4 H(+) = [[Fe-S] cluster scaffold protein] + N(6)-[(R)-dihydrolipoyl]-L-lysyl-[protein] + 4 Fe(3+) + 2 hydrogen sulfide + 2 5'-deoxyadenosine + 2 L-methionine + 2 reduced [2Fe-2S]-[ferredoxin] [RHEA:16585]
  Cofactors: [4Fe-4S] cluster
  Location: Cytoplasm
  Evidence for the pathway: by sequence model
